A pathway curated in 1 organisms.

Members:
- Putative polyketide beta-ketoacyl synthase 1 (EC 2.3.1.-), 1 protein
- Putative polyketide beta-ketoacyl synthase 2 (EC 2.3.1.-), 1 protein
- Polyketide synthase CurC, 1 protein
- Polyketide synthase CurD, 1 protein
- Curamycin polyketide synthase acyl carrier protein, 1 protein
- Putative polyketide cyclase, 1 protein
- Polyketide synthase CurG, 1 protein

Pathway: curamycin biosynthesis (antibiotic biosynthesis).
